# Botryococcus squalene synthase
EC 1.3.1.96
Class: Oxidoreductases > Acting on the CH-CH group of donors > With NAD+ or NADP+ as acceptor
Systematic name: squalene:NADP+ oxidoreductase
Also called: SSL-2 (gene name)

Reaction:
* squalene + diphosphate + NADP+ = presqualene diphosphate + NADPH + H+

Reactions in KEGG:
* Presqualene diphosphate + NADPH + H+ <=> Diphosphate + Squalene + NADP+ (R02872)

Substrates:
* squalene; diphosphate; NADP+

Products:
* presqualene diphosphate; NADPH; H+

Comment:
* Isolated from the green alga Botryococcus braunii BOT22. Acts in the reverse direction. cf. EC 2.5.1.21, squalene synthase, where squalene is formed directly from farnesyl diphosphate.

Orthologs:
* botryococcus squalene synthase (SSL-2, K21149)

History:
* EC 1.3.1.96 created 2012

References:
* Niehaus TD et al. Identification of unique mechanisms for triterpene biosynthesis in Botryococcus braunii. Proc Natl Acad Sci U S A 108:12260-5 (2011) PMID:21746901
